Reactions and enzymes of one metabolic pathway
1. 1,2-dihydroxy-5-(methylsulfanyl)pent-1-en-3-one + O2 = 3-(methylsulfanyl)propanoate + formate + CO
   enzyme: acireductone dioxygenase (Ni2+-requiring) (EC 1.13.11.53) [Homo sapiens ADI1; Mus musculus Adi1; Saccharomyces cerevisiae S288C ADI1; Arabidopsis thaliana ARD1, ARD2, ARD3, ARD4; Bacillus subtilis subsp. subtilis str. 168 mtnD]; acireductone dioxygenase [iron(II)-requiring] (EC 1.13.11.54) [Homo sapiens ADI1; Mus musculus Adi1; Saccharomyces cerevisiae S288C ADI1; Arabidopsis thaliana ARD1, ARD2, ARD3, ARD4; Bacillus subtilis subsp. subtilis str. 168 mtnD]
   note: natural substrates
   ids: KEGG R07363; MetaCyc R146-RXN; BRENDA BR48659
Gene names in square brackets are Swiss-Prot proteins with that EC number.

Pathway: 3-methylthiopropanoate biosynthesis (MetaCyc pathway; reactions matched in BKMS-react)